Phosphogluconate dehydratase (edd, PA3194); also called 6-phosphogluconate dehydratase

Organism: Pseudomonas aeruginosa PAO1
General function: Involved in phosphogluconate dehydratase activity
Specific function: 6-phospho-D-gluconate = 2-dehydro-3-deoxy-6- phospho-D-gluconate + H(2)O

Metabolites
2-Keto-3-deoxy-6-phosphogluconic acid; 6-Phosphogluconic acid; Water

Gene Ontology
Function: carbon-oxygen lyase activity; catalytic activity; hydro-lyase activity; lyase activity; phosphogluconate dehydratase activity
Process: carbohydrate metabolic process; cellular carbohydrate metabolic process; Entner-Doudoroff pathway; metabolic process; primary metabolic process